YisR regulon
Bacillus subtilis subsp. subtilis str. 168, RegPrecise 3

Biological process: Metabolite transport
Regulator family: AraC
Regulator locus tag: BSU10830
Regulog: YisR - Bacillales
Regulator type: Transcription factor
Regulation mode: activator
Size: 1 genes in 1 operons
Method: comparative genomics reconstruction; positions are relative to the first gene's start codon

Regulated operons:
- yisQ. Site: TTAAGTCGGATTTTTACAAG at -106 (score 7.1). Genes: yisQ (BSU10820): Na+-driven multidrug efflux pump, MATE family.
